4 reactions in ModelSEED biochemistry, ordered through shared intermediates.

1. (R)-4'-Phosphopantothenate:L-cysteine ligase (rxn09177): CTP + L-Cysteine + 4-phosphopantothenate => PPi + CMP + H+ + (R)-4'-Phosphopantothenoyl-L-cysteine. EC 6.3.2.5
2. N-[(R)-4'-Phosphopantothenoyl]-L-cysteine carboxy-lyase (rxn02341): H+ + (R)-4'-Phosphopantothenoyl-L-cysteine => CO2 + Phosphopantetheine. EC 4.1.1.36
3. ATP:pantetheine-4'-phosphate adenylyltransferase (rxn02175): ATP + H+ + Phosphopantetheine <=> PPi + Dephospho-CoA. EC 2.7.7.3
4. ATP:dephospho-CoA 3'-phosphotransferase (rxn00100): ATP + Dephospho-CoA <=> ADP + CoA + H+. EC 2.7.1.24; dG'0 -0.3 +/- 0.0 kcal/mol (openTECR)

The MetaCyc pathway above is coenzyme A biosynthesis I (prokaryotic).
Classes: Coenzyme A Biosynthesis; Vitamin Biosynthesis; Cofactor, Prosthetic Group, Electron Carrier, and Vitamin Biosynthesis
Contained in: superpathway of coenzyme A biosynthesis I (bacteria)